Compound: trans-4-Hydroxystilbene
KEGG compound C14763
Also called: (E)-4-Stilbenol

Properties
* Formula: C14H12O
* Exact mass: 196.0888
* Mol weight: 196.24

Classification
* Lipids > PK  Polyketides > PK13 Aromatic polyketides > PK1309 Diphenyl ethers, biphenyls, dibenzyls and stilbenes

Cross-references
* CAS: 6554-98-9
* PubChem: 17395761
* ChEBI: 35101
* LIPIDMAPS: LMPK13090024
* NIKKAJI: J145.987B
